PDCD1: pathway-derived functional interactions
Reactome functional interaction network. Organism: Homo sapiens.

- PDCD1 acts on [catalysis] CD247, CD3D, CD3E, CD3G, CD4, HLA-DPA1, HLA-DPB1, HLA-DQA1, HLA-DQA2, HLA-DQB1, HLA-DQB2, HLA-DRA, HLA-DRB1, HLA-DRB3, HLA-DRB4, HLA-DRB5, TRAC, TRAV19, TRAV29DV5, TRAV8-4, TRBC1, TRBV12-3, TRBV7-9.
- PDCD1 acts on and is acted on by [catalysis, same complex, shared input] LCK.
- PDCD1 inhibits (-) [inhibition, same complex, shared input] CD274, PDCD1LG2.
- PDCD1 is acted on by [catalysis, same complex, shared input] CSK.
- PDCD1 is acted on by [expression control] MYC.
- PDCD1 is functionally linked, without direction, to [same complex, shared input] PTPN11, PTPN6.